Reaction: D-mannose + Glucosyl-(alpha-D-mannosyl)7-beta-D-mannosyl-diacetylchitobiosyl-L-asparagine, isoform B (protein) = (alpha-D-Glucosyl)-(alpha-D-mannosyl)8-beta-D-mannosyl-diacetylchitobiosyl-L-asparagine (protein) + H2O
Not balanced or not checked.
Compounds:
- D-mannose (MNXM1364107; chebi:4208), C6H12O6, charge 0, SMILES OC[C@H]1OC(O)[C@@H](O)[C@@H](O)[C@@H]1O
- Glucosyl-(alpha-D-mannosyl)7-beta-D-mannosyl-diacetylchitobiosyl-L-asparagine, isoform B (protein) (MNXM7384; biggM:g1m7masnB)
- (alpha-D-Glucosyl)-(alpha-D-mannosyl)8-beta-D-mannosyl-diacetylchitobiosyl-L-asparagine (protein) (MNXM5381; biggM:g1m8masn)
- H2O (WATER; mnx:WATER), H2O, charge 0, SMILES [H]O[H]

The same reaction in each source database:
- BiGG: Glucosyl-(alpha-D-mannosyl)7-beta-D-mannosyl-diacetylchitobiosyl-L-asparagine, isoform B (protein) + D-Mannose = H2O H2O + (alpha-D-Glucosyl)-(alpha-D-mannosyl)8-beta-D-mannosyl-diacetylchitobiosyl-L-asparagine (protein)

Names: Mannosidase I, endoplasmic reticulum (g1m7masnB-producing)

Source identifiers: BiGG MAN1_7Ber
MetaNetX MNXR101379
